Pathway figure: Metabolomics prospect of obesity and metabolic syndrome; a systematic review
Paper: Metabolomics prospect of obesity and metabolic syndrome; a systematic review. Moloud Payab, et al. J Diabetes Metab Disord. 2022 Jun;21(1):889-917. PMC9167361, F3

Caption: consists of major biochemical cycles and shows the relevance of important metabolites, that most of them are effective in obesity. Biochemical cycles are closely related with each other. So that the product of each cycle is used as a primary material or auxiliary agent in another cycle. Thus, the overall biochemical cycle is formed for the metabolism of the living organism. Certainly, fluctuations in the metabolites due to disease or genetic defects are affecting this pathway and cause consecutive fluctuations in the amount of metabolites. Therefore, tracking these fluctuations can act as a good biomarker to diagnose diseases and even to develop a therapeutic method for them. Here the focus of the study is on obesity and a review of the overall metabolic cycle based on the metabolites that are effective in obesity. Based on the studies conducted in this article, metabolites that are effective in obesity have been identified. Also, most obesity biomarkers are present in the overall metabolic cycle. (Figure 3) Therefore, it is possible to follow the process of obesity and develop a therapeutic method for it. Meanwhile, there are a number of important biomarkers in obesity that include amino acids such as phenylalanine, tyrosine, lysine, glutamic acid, alanine and BCAA (branched chain amino acids), polyamines that most notably is putrescine and ketone bodies including acetoacetate and 3-hydroxy butyrate
